MNXR120276: reaction in the MetaNetX namespace

Reaction: holomycin (MNXM1100409) + CoA (MNXM727276) = holothin (MNXM1100758) + acetyl-CoA (MNXM1104266)
Mass and charge balanced.
EC numbers: 2.3.1

The same reaction in each source database:
- MetaCyc RXN-16663: acetyl-CoA + holothin => holomycin + coenzyme A
- ModelSEED rxn45659: Acetyl-CoA + 6-amino-4H-[1,2]dithiolo[4,3-b]pyrrol-5-one = CoA + 6-acetamido-1,2-dithiolo[4,3-b]pyrrol-5(4H)-one
